spint1b (ZFIN:ZDB-GENE-071218-1)
Organism: Danio rerio
Type: Gene Ontology causal activity model

Annotated activities:
- spint1b acts causally upstream of or within epidermis development [genetic interaction: PMID 17728346]